MNXR120928: reaction in the MetaNetX namespace

Reaction: 5'-deoxyadenosine + (31R)-8-ethyl-71-12-methylbacteriochlorophyllide c + H(+) + L-methionine = S-adenosyl-L-methionine + (31R)-8-ethyl-12-methylbacteriochlorophyllide c + H2O
Mass and charge balanced.
Compounds:
- 5'-deoxyadenosine (MNXM1103313; chebi:17319), C10H13N5O3, charge 0, SMILES C[C@H]1O[C@@H](N2C=NC3=C2N=CN=C3N)[C@H](O)[C@@H]1O
- (31R)-8-ethyl-71-12-methylbacteriochlorophyllide c (MNXM163624; metacycM:CPD-18875), C34H34MgN4O5, charge -2, SMILES CCC1=C(CO)C2=CC3=C([C@@H](C)O)C(C)=C4C(C)=C5[C@@H](C)[C@H](CCC(=O)[O-])C6=N5~[Mg]5(N7C(=CC1=N2~5)C(C)=C1C(=O)[CH-]C6=C17)N34
- H(+) (MNXM1; mnx:PROTON), H, charge 1, SMILES [H+]
- L-methionine (MNXM738804; chebi:57844), C5H11NO2S, charge 0, SMILES CSCC[C@H]([NH3+])C(=O)[O-]
- S-adenosyl-L-methionine (MNXM1363767; chebi:59789), C15H23N6O5S, charge 1, SMILES C[S+](CC[C@H]([NH3+])C(=O)[O-])C[C@H]1O[C@@H](N2C=NC3=C2N=CN=C3N)[C@H](O)[C@@H]1O
- (31R)-8-ethyl-12-methylbacteriochlorophyllide c (MNXM163622; metacycM:CPD-18858), C34H34MgN4O4, charge -2, SMILES CCC1=C(C)C2=CC3=C([C@@H](C)O)C(C)=C4C(C)=C5[C@@H](C)[C@H](CCC(=O)[O-])C6=N5~[Mg]5(N7C(=CC1=N2~5)C(C)=C1C(=O)[CH-]C6=C17)N34
- H2O (WATER; mnx:WATER), H2O, charge 0, SMILES [H]O[H]

The same reaction in each source database:
- MetaCyc RXN-17456: S-adenosyl-L-methionine + (31R)-8-ethyl-12-methylbacteriochlorophyllide c + H2O => (31R)-8-ethyl-71-12-methylbacteriochlorophyllide c + 5'-deoxyadenosine + L-methionine + H+
